RNR1 (SGD:S000000872)
Organism: Saccharomyces cerevisiae S288C
Type: Gene Ontology causal activity model

Annotated activities:
- RNR1 acts in deoxyribonucleotide biosynthetic process [direct assay: PMID 10535923]
- RNR1 has nucleotide binding [direct assay: PMID 16537479]
- RNR1 has ribonucleoside-diphosphate reductase activity, thioredoxin disulfide as acceptor [direct assay: PMID 10535923]
Other statements:
- RNR1 (contributes to ribonucleoside-diphosphate reductase activity, thioredoxin disulfide as acceptor) [direct assay: PMID 10716984]
- RNR1 (located in cytoplasm) [direct assay: PMID 12732713]
- RNR1 (located in nucleus) [high throughput direct assay: PMID 22842922]
- RNR1 (part of ribonucleoside-diphosphate reductase complex) [direct assay: PMID 10716984]